Automatic matches of the figure's words to Homo sapiens gene names (unchecked): NLRP3, TNF, IL1B
Automatic matches of the figure's words to Mus musculus gene names (unchecked): ac, Nlrp3, Tnf

Caption: Dopamine signaling pathways modulate inflammasome activation in microglia. Immune activation is schematically represented. LPS via Toll‐like receptors (TLRs) activates Nod‐like receptor protein 3 (NLRP3) inflammasome and nuclear factor kappa‐light‐chain‐enhancer of activated B cell (NF‐ĸB) signaling pathways promoting proinflammatory cytokine (IL‐1β, TNF‐α, IL‐6) release (detailed in Section 1.2). DA and DA agonist activation of D1‐like receptors (D1 and D5) results in a downmodulation of immune response. D1 activation via Gαsolf increases cAMP, which binds directly to NLRP3 triggering its ubiquitination via an autophagy‐mediated degradation. Activated cAMP signaling also inhibits p65/RelA and p50 activation. D5R activation directly recruits a multiprotein complex, impairing activation of NF‐kB. Activation of D2R‐b‐arrestin‐2 complex also results in D2R binding to NLRP3 to repress its activation. D2R signaling can negatively regulate the NF‐kB signaling pathway, thereby inhibiting major proinflammatory cytokine release. The hypothetical role of neuroinflammation, aging, and brain injury, as a counter‐regulatory mechanism, via upregulation of DA receptor expression is illustrated
Paper: “Reframing” dopamine signaling at the intersection of glial networks in the aged Parkinsonian brain as innate Nrf2/Wnt driver: Therapeutical implications. Bianca Marchetti, et al. Aging Cell. 2022 Apr;21(4):e13575. PMC9009237, F4
Pathway figure: “Reframing” dopamine signaling at the intersection of glial networks in the aged Parkinsonian brain as innate Nrf2/Wnt driver: Therapeutical implications
